Organisms with evidence: Daucus carota
Source: PlantCyc 17.0

Reactions in order:
1. H+ + acetyl-CoA + malonyl-CoA + NADPH => 6-hydroxymellein + coenzyme A + CO2 + NADP+ + H2O (EC 2.3.1)
   enzyme: 6-hydroxymellein synthase [Daucus carota], gene not recorded; activated by coenzyme A (allosteric), ethene, buthionine sulfoximine, Cu2+, 2-chloroethylphosphonate; inhibited by N-ethylmaleimide, Hg2+, iodoacetamide, p-chloromercuribenzoate, cerulenin
2. S-adenosyl-L-methionine + 6-hydroxymellein => H+ + S-adenosyl-L-homocysteine + 6-methoxymellein (EC 2.1.1.108)
   enzyme: 6-hydroxymellein-O-methyltransferase [Daucus carota], gene not recorded. Note: The O-methyltransferase catalyzing the final step in the biosynthesis of 6-methoxymellein was partially purified from elicitor-treated carrot roots and characterized. The enzyme showed an explicit specificity for the hydroxyl moiety at the 6-position of isocoumarin. Beside 6 HM the only other substrate tested and accepted by the enzyme was 3,4-dehydro-6-hydroxymellein forming the corresponding 6-methoxy derivative.
3. H+ + acetyl-CoA + malonyl-CoA => triacetate lactone + coenzyme A + CO2 (EC 2.3.1)
   no enzyme is linked to this step in the database

The pathway described above is: 6-methoxymellein biosynthesis

Identifier: PWY-4922
Pathway class: Polyketide Biosynthesis; Coumarin Phytoalexin Biosynthesis; Coumarins Biosynthesis
Expected taxonomic range: Apiaceae
References: PMID 12231796, 2806265, 8424647, 1879555, 12423879, 7639527, 8638933

Summary:
General background: 6-methoxymellein (6MM), an isocoumarin, is a rare phytoalexin produced in carrots upon infection with pathogenic microorganisms. This compound also accumulates in response to treatment with certain elicitors such as ethylene, buthionine sulfoximine, Cu2+ [PMID 12231796], oligogalacturonides [PMID 2806265] and 2-chloroethylphosphonic acid. The biosynthetic formation of 6-methoxymellein proceed via the immediate polyketide precursor 6-hydroxymellein (6HM). Those compounds have been found to affect mitotic activities and cell viability in carrot cell cultures upon increased concentration. The observation that 6MM is more toxic than 6HM fits in the former finding that 6MM is readily degraded to 6HM or glucosylated as part of the detoxification metabolism in carrots. About the pathway: 6-methoxymellein is produced via the acetate-malonate pathway evoking the catalytic activities of two inducible enzymes, 6-hydroxymellein synthase synthase and 6-hydroxymellein-O-methyltransferase. Although genes of the pathway remain to be isolated the 6HM synthase has been thoroughly investigated and characterized ([PMID 2806265], and thereafter). The formation of 6-hydroxymellein is carried out by the 6HM synthase, a multifunctional polyketide enzyme [PMID 8424647] [PMID 1879555]. The fully active enzyme (homodimer) catalyzes 2 reactions; the condensation of 1 acetyl-CoA and 4 malonyl-CoA forms the pentaketamethylene chain and the NADPH dependent ketoreduction at the triketide intermediate stage finalizes the formation of the dihydroisocoumarin skeleton [PMID 2806265]. Both identical monomer subunits are aligned in a head-to-tail direction to form two complete reaction centers [PMID 12423879]. The monomers contain functional domains of the ketoreduction and acyl condensation, but only the condensation reaction is functional in the dissected monomer [PMID 7639527]. In absence of NADPH or when the active homodimer is dissected into monomeric subunits triacetic acid lactone is liberated as a derailment product. The interruption of the keto-reducing reaction prevents the further condensation of malonyl-CoA producing the triketide product instead of 6 HM [PMID 2806265] [PMID 8638933]. The terminal step in the biosynthesis of 6-methoxymellein is catalyzed by an O-methyltransferase specific for the hydroxyl moiety at the 6-position of isocoumarin. Besides 6 HM the only other substrate tested and accepted by the enzyme was 3,4-dehydro-6-hydroxymellein forming the corresponding 6-methoxy derivative.
